Possible Homo sapiens genes, matched automatically to the figure's text: CDK6, CDK2, CDK4, MTOR

Caption: The proposed signal pathway activated by HMDB in HeLa cervical cancer cells. Red arrows represent increased protein expression by HMDB, while black arrows indicate a decrease.
Paper: 1-(2-Hydroxy-5-methylphenyl)-3-phenyl-1,3-propanedione Induces G1 Cell Cycle Arrest and Autophagy in HeLa Cervical Cancer Cells. Jie-Heng Tsai, et al. Int J Mol Sci. 2016 Aug;17(8):1274. PMC5000672, Figure 6
Pathway figure: Proposed signal pathway activated by HMDB in HeLa cervical cancer cells
